MNXR187277: reaction in the MetaNetX namespace

Reaction: 4alpha-carboxy-ergosta-7,24(24(1))-dien-3beta-ol (MNXM10249) + 2 FERRICYTOCHROME-B5 (MNXM726595) + H2O (WATER) = 4alpha-formyl-ergosta-7,24(24(1))-dien-3beta-ol (MNXM10256) + 2 FERROCYTOCHROME-B5 (MNXM726613) + O2 (MNXM735438)
Not balanced or not checked.
Compounds:
- 4alpha-carboxy-ergosta-7,24(24(1))-dien-3beta-ol (MNXM10249; chebi:142850), C29H45O3, charge -1, SMILES C=C(CC[C@@H](C)[C@H]1CC[C@H]2C3=CC[C@H]4[C@H](C(=O)[O-])[C@@H](O)CC[C@]4(C)[C@H]3CC[C@]12C)C(C)C
- FERRICYTOCHROME-B5 (MNXM726595; seedM:cpd27029), C34H30FeN4O4*, charge -1, SMILES [*][Fe-]123N4C5=CC6=C(C=C)C(C)=C(C=C7C(C)=C(CCC(=O)[O-])C(=[N+]71)[CH+]C1=C(CCC(=O)[O-])C(C)=C(C=C4C(C=C)=C5C)N12)N63
- H2O (WATER; mnx:WATER), H2O, charge 0, SMILES [H]O[H]
- 4alpha-formyl-ergosta-7,24(24(1))-dien-3beta-ol (MNXM10256; chebi:142849), C29H46O2, charge 0, SMILES C=C(CC[C@@H](C)[C@H]1CC[C@H]2C3=CC[C@H]4[C@H](C=O)[C@@H](O)CC[C@]4(C)[C@H]3CC[C@]12C)C(C)C
- FERROCYTOCHROME-B5 (MNXM726613; seedM:cpd27031), C34H30FeN4O4*, charge -2, SMILES [*][Fe-2]123N4C5=CC6=C(C=C)C(C)=C(C=C7C(C)=C(CCC(=O)[O-])C(=[N+]71)[CH+]C1=C(CCC(=O)[O-])C(C)=C(C=C4C(C=C)=C5C)N12)N63
- O2 (MNXM735438; chebi:15379), O2, charge 0, SMILES O=O

The same reaction in each source database:
- ModelSEED rxn47124: O2 + H+ + 4alpha-formyl-ergosta-7,24(241)-dien-3beta-ol + 2 FERROCYTOCHROME-B5 = H2O + 4alpha-carboxy-ergosta-7,24(241)-dien-3beta-ol + 2 FERRICYTOCHROME-B5
